ENAH (Homo sapiens): relations recorded in Comparative Toxicogenomics Database
Pathway Commons computed the links between genes from records about chemicals. Many just mean that two genes share a chemical or a treatment in the cited papers.

ENAH has its expression controlled by NOG [PMID 27188386].
ENAH has its state changed by ADIPOQ [PMID 19081562, 27156127]; AKR1C3 [PMID 19010312, 20036328, 27156127]; AQP7 [PMID 11972053, 32406909]; AQP9 [PMID 11972053, 19341753, 32406909]; AS3MT [PMID 28537708, 32406909]; BMP15 [PMID 22366471, 27156127]; BMP2 [PMID 23313114, 27156127]; CGA [PMID 19501113, 20378682, 22451503, 27156127]; CGB3 [PMID 8263139, 18191855, 19368227, 20130263, 22429990, 22461451 and 2 more]; CGB5 [PMID 8263139, 18191855, 19368227, 20130263, 22429990, 22461451 and 2 more]; CGB8 [PMID 8263139, 18191855, 19368227, 20130263, 22429990, 22461451 and 2 more]; COMT [PMID 15288375, 27156127]; CTSL [PMID 23968587, 32406909]; CYP19A1 [PMID 9435150, 16024248, 16030167, 16054388, 16569475, 21259292 and 4 more]; CYP1A1 [PMID 27156127, 31374317]; CYP2C19 [PMID 9714305, 27156127]; ESR1 [PMID 16061840, 27156127]; ESRRA [PMID 20351196, 27156127]; FGF8 [PMID 27156127]; FGF9 [PMID 22798350, 27156127]; FSHB [PMID 8263139, 17028438, 18535249, 19081562, 19501113, 22067323 and 12 more]; GDF9 [PMID 22366471, 27156127]; GSTO1 [PMID 16930657, 32406909]; HSD17B1 [PMID 16054388, 18855374, 27156127]; HSD17B12 [PMID 16166196, 17280614, 17641292, 27156127].
ENAH has its state changed by HSD17B2 [PMID 16054388, 27156127]; HSD17B4 [PMID 16054388, 27156127]; HSD17B7 [PMID 16054388, 27156127]; IGF1 [PMID 17656051, 19081562, 21239528, 21315524, 22798350, 23152920 and 2 more]; IGF2 [PMID 24055520, 27156127]; LHB [PMID 8263139, 19394185, 23433069, 27156127]; NAMPT [PMID 23315983, 27156127]; PNP [PMID 12928150, 19248796, 32406909]; PRL [PMID 2943108, 12650681, 27156127]; SLCO1B1 [PMID 16479312, 32406909]; SULT1E1 [PMID 27156127]; TGFB1 [PMID 18635743, 27156127]; TNF [PMID 16030167, 27156127].
ENAH is affected by 17beta-estradiol [PMID 22574217, 27156127]; Arsenic Trioxide [PMID 22521957]; CGP 52608 [PMID 28238834]; FR900359 [PMID 37730182]; Resveratrol [PMID 23557933]; S-(1,2-dichlorovinyl)-L-cysteine [PMID 35811015]; aflatoxin B1 [PMID 30157460]; all-trans-retinoic acid [PMID 21934132, 33167477]; aristolochic acid A [PMID 33212167]; arsenite(3-) [PMID 32406909]; benzo[a]pyrene [PMID 19770486, 20064835]; benzo[a]pyrene diol epoxide I [PMID 19150397]; bisphenol A [PMID 32387340]; bisphenol F [PMID 34186270]; butanal [PMID 26079696]; cisplatin [PMID 27392435]; copper(II) sulfate [PMID 19549813]; cyclosporin A [PMID 27989131]; dorsomorphin [PMID 27188386]; ivermectin [PMID 32959892]; leflunomide [PMID 28988120]; lipopolysaccharide [PMID 35811015]; paracetamol [PMID 21420995, 33387578]; pentanal [PMID 26079696]; phenylmercury acetate [PMID 26272509, 27188386].
ENAH is affected by potassium chromate [PMID 22714537]; quercetin [PMID 21632981]; trichostatin A [PMID 22723015, 26272509, 27188386]; valproic acid [PMID 17963808, 19136453, 21427059, 23179753, 24383497, 24935251 and 3 more].
ENAH is in a complex with ESR1; G3BP1; RORA.